tributyltin
Macridiscus veneriformis, Comparative Toxicogenomics Database, MeSH C011559

Tributyltin results in increased activity of protein:
- CAT (PMID 22182740)
